UDP-L-arabinose (cpd00691) in ModelSEED biochemistry

formula C14H20N2O16P2, charge -2, mass 534.0; SMILES O=c1ccn([C@@H]2O[C@H](COP(=O)([O-])OP(=O)([O-])O[C@H]3OC[C@H](O)[C@H](O)[C@H]3O)[C@@H](O)[C@H]2O)c(=O)[nH]1; InChIKey DQQDLYVHOTZLOR-IAZOVDBXSA-L

Synonyms: UDP-L-arabinopyranose; UDP-beta-L-Arap dianion; UDP-beta-L-Arap(2-); UDP-beta-L-arabinopyranose; UDP-beta-L-arabinopyranose dianion; uridine 5'-[3-(beta-L-arabinopyranosyl) diphosphate]; uridine 5'-diphospho-beta-L-arabinopyranose dianion; uridine 5'-diphospho-beta-L-arabinopyranose(2-)

KEGG C00935, G11111; MetaCyc CPD-12513; ChEBI 61457; BiGG udparab

Formed in:
- H+ + UDPgalacturonate => CO2 + UDP-L-arabinose (rxn01910, EC 4.1.1.67)
- UTP + H+ + L-Arabinose 1-phosphate <=> PPi + UDP-L-arabinose (rxn02208, EC 2.7.7.37)
- UTP + H+ + beta-L-Arabinose 1-phosphate <=> PPi + UDP-L-arabinose (rxn06306, EC 2.7.7.64)
- UDP => UDP-L-arabinose (rxn06307)
- UDP + H+ + beta-L-Arabinose 1-phosphate <=> Phosphate + UDP-L-arabinose (rxn11974, EC 2.7.7.37)
- UDP-L-arabinose [inside] <=> UDP-L-arabinose [outside] (rxn33555)
Consumed in:
- UDP-L-arabinose <=> UDP-xylose (rxn01075, EC 5.1.3.5)
- UDP-L-arabinose + Indole-3-acetyl-myo-inositol <=> UDP + H+ + Indol-3-ylacetyl-myo-inositol L-arabinoside (rxn03011, EC 2.4.2.34)
- UDP-L-arabinose <=> UDP + Pentosans (rxn06308)
- UDP-L-arabinose <=> UDP + Pentosan (rxn11566)
- UDP-L-arabinose <=> UDP-L-arabinofuranose (rxn15898, EC 5.4.99.30)
- H2O + UDP-L-arabinose => UDP + H+ + L-Arabinose (rxn34563)
- UDP-L-arabinose + Hyp(4-b1)Ara <=> UDP + Hyp(4-b1)Ara(2-b1)Ara (rxn35334)
- UDP-L-arabinose + Hyp(4-b1)Ara(2-b1)Ara[(2-a1)Gal](3-a1)Gal <=> UDP + Hyp(4-b1)Ara[(2-b1)Ara(2-a1)Gal(2-b1)Ara](3-a1)Gal (rxn35335)
- UDP-L-arabinose + Hyp(4-b1)Ara[(2-b1)Ara](3-a1)Gal <=> UDP + Hyp(4-b1)Ara[(2-b1)Ara](3-a1)Gal(2-b1)Ara (rxn35336)
- UDP-L-arabinose + Hyp(4-b1)Ara(2-b1)Ara <=> UDP + Hyp(4-b1)Ara(2-b1)Ara(2-b1)Ara (rxn35337)
- UDP-L-arabinose + Hyp(4-b1)Ara(2-b1)Ara[(2-a1)Gal](3-a1)Gal <=> UDP + Hyp(4-b1)Ara[(2-b1)Ara(2-a1)Gal](3-a1)Gal(2-b1)Ara (rxn35338)
- UDP-L-arabinose + trans-4-Hydroxy-L-proline <=> UDP + Hyp(4-b1)Ara (rxn35339)
- UDP-L-arabinose + Hyp(4-b1)Ara(2-b1)Ara(2-a1)Gal <=> UDP + Hyp(4-b1)Ara(2-b1)Ara(2-a1)Gal(5-b1)Ara (rxn35340)
- UDP-L-arabinose <=> UDP + (LAra)1(*)2 (rxn39662)
- UDP-L-arabinose + 1-4-beta-Xylan <=> UDP + Arabinoxylan (rxn45177)
- UDP-L-arabinose + Indole-3-acetyl-myo-inositol <=> UDP + H+ + indole-3-yl-acetyl-myo-inositol 3-L-arabinoside (rxn47784, EC 2.4.2.34)
- UDP-L-arabinose + Indole-3-acetyl-myo-inositol <=> UDP + H+ + (indol-3-yl)acetyl-myo-inositol 3-L-arabinoside (rxn49282)